References for Photodynamically-modulated Membrane Mobility Regulates a Synthetic Transporter (PMM-ST) Family (TC 1.D.282)
============================================================

Bos, J.E., M.A. Siegler, and S.J. Wezenberg. (2024). Activity Control of a Synthetic Transporter by Photodynamic Modulation of Membrane Mobility and Incorporation. J. Am. Chem. Soc. 146: 31085-31093.